Possible Homo sapiens genes, matched automatically to the figure's text: ME1, MIR617, MALAT1, FTH1P3, FENDRR

Caption: Effect of epigenetic modifiers on PI3K/AKT signaling. The epigenetic modifiers DNA methylation, histone modifications, and noncoding RNAs influence the PI3K/AKT pathway and contribute to OSCC development and progression. Activation of oncomiRs and downregulation of tumor suppressor miRs activate PI3K/AKT signaling and enable the acquisition of cancer hallmarks. Created in BioRender.com
Paper: Dysregulated PI3K/AKT signaling in oral squamous cell carcinoma: The tumor microenvironment and epigenetic modifiers as key drivers. VINOTHKUMAR VEERASAMY, et al. Oncol Res. 2025;33(8). PMC12308251, F3
Pathway figure: Dysregulated PI3K/AKT signaling in oral squamous cell carcinoma: The tumor microenvironment and epigenetic modifiers as key drivers
